Organism: Homo sapiens
Source: CORUM
Purification: mass spectrometry studies of complexes; molecular sieving
Reference: PMID 19154138

Subunits (2):
- PPP3CC (protein phosphatase 3 catalytic subunit gamma): Serine/threonine-protein phosphatase 2B catalytic subunit gamma isoform
- PPP3R1 (protein phosphatase 3 regulatory subunit B, alpha): Calcineurin subunit B type 1

Complex: PPP3CC-PPP3R1 complex
